Curated chemical-gene interactions, Comparative Toxicogenomics Database
Organism: Homo sapiens

Effects on cell and tissue processes:
- [the compound co-treated with etonogestrel] results in decreased spermatogenesis, in Semen (PMID 18438174)

Compound: testosterone decanoate (MeSH C041677)
